Kinetic measurements of one enzymatic reaction
Drosophila lebanonensis: alcohol dehydrogenase (EC 1.1.1.1).
  forward direction; recombinant; pH 9.5, 23.5 °C; Km(S-(-)-trans-Bicyclo[2.2.1]heptanol) 0.00085 M, concentration(S-(-)-trans-Bicyclo[2.2.1]heptanol) 5e-05 to 0.1 M, concentration(NAD+) 0.0005 M, kcat 6.7 s^-1, kcat/Km(S-(-)-trans-Bicyclo[2.2.1]heptanol) 7900 M^-1 s^-1

Reaction: NAD+ + S-(-)-trans-Bicyclo[2.2.1]heptanol <-> NADH + H+ + Bicyclo[2.2.1]heptanone (SABIO-RK)